RNAPIIo (RNA Polimerase II holow enzyme)
Signalling relations curated in SPIKE. Organism: Homo sapiens.

Complex with members: POLR2B, POLR2A, POLR2C
Upstream: ABL2 regulates (effect not stated) RNAPIIo by transcription regulation, acting on POLR2B [Baskaran 1993, PMID 7504297]
Upstream: ABL1 regulates (effect not stated) RNAPIIo by phosphorylation, acting on POLR2B [Baskaran 1993, PMID 7504297]
Interacts with: XAB2 [PMID 16916636, 17981804]